AKR7A2 (Homo sapiens): relations recorded in Comparative Toxicogenomics Database
Gene-to-gene relations here were derived automatically, often by joining two papers through a shared chemical. They need not mean that one gene acts on the other.

AKR7A2 catalyses a step that precedes the step catalysed by GPX1 [PMID 8428933, 15184668, 21910479]; GPX2 [PMID 8428933, 21910479]; GSTA1 [PMID 8886613, 9084911, 15946636, 22001351]; GSTA2 [PMID 9084911, 9877184, 15946636, 22001351]; GSTA4 [PMID 14727915, 22001351]; GSTM1 [PMID 6095330, 7826396, 8886613, 9084911, 9545290, 10973735 and 1 more]; GSTM2 [PMID 8924604, 10858281, 22001351]; GSTM3 [PMID 9545290, 22001351]; GSTP1 [PMID 7826396, 8886613, 9877184, 15231573, 21910479, 22001351]; GSTT1 [PMID 14727918, 22001351]; GSTZ1 [PMID 1846734, 21910479, 22001351]; IL1B [PMID 22001351]; MPO [PMID 21910479, 22001351, 34085520]; SOD1 [PMID 19243126, 21910479]; SOD2 [PMID 15964507, 16619034, 17895890, 18930813, 19265433, 21355852 and 3 more].
AKR7A2 changes the state of ABCC1 [PMID 15579473, 22001351]; AKR1B1 [PMID 11306073, 22001351]; AKT1 [PMID 21910479, 30296409]; ALB [PMID 21910479, 22001351, 23246481, 23791970]; AMY1A [PMID 21910479, 32714076]; APP [PMID 21910479, 22906069, 25211009]; AS3MT [PMID 21910479, 22001351, 22955273, 25349987, 27721063]; ATF4 [PMID 22001351, 24515801]; ATM [PMID 21910479, 30296409]; ATP5PF [PMID 15949477, 22001351]; ATP7A [PMID 21242307, 21910479]; ATP7B [PMID 21242307, 21910479]; BCL2 [PMID 17136320, 22001351]; BECN1 [PMID 20525898, 21910479]; BID [PMID 15799720, 16157298, 16219905, 16647178, 19464277, 21431366 and 3 more]; BRD4 [PMID 21910479, 24759736]; CASP3 [PMID 9989825, 10936186, 12140745, 12672908, 14505808, 14753751 and 41 more]; CASP7 [PMID 21910479, 22001351, 24515801, 34077701]; CASP8 [PMID 22001351, 24515801]; CASP9 [PMID 12626342, 15876423, 20878536, 21910479, 25005833, 25108166 and 3 more]; CAV1 [PMID 21705337, 21910479, 25512378]; CAVIN1 [PMID 21705337, 21910479]; CCL2 [PMID 10919993, 18303122, 19158351, 21910479, 22001351, 26766292 and 1 more]; CCL21 [PMID 21910479, 33491125]; CCL25 [PMID 21910479, 33491125].
AKR7A2 changes the state of CCL26 [PMID 21910479, 33491125]; CCL5 [PMID 10919993, 21910479, 21963154, 22001351]; CD59 [PMID 12361925, 17045307, 21910479]; CDH1 [PMID 18791180, 21910479]; CDH5 [PMID 21910479, 24211779]; CDKN1A [PMID 21910479, 29486183]; CEBPB [PMID 9378980, 21910479]; CLU [PMID 21242307, 21910479]; CTNNB1 [PMID 21910479, 24211779]; CXCL1 [PMID 21910479, 33491125]; CXCL5 [PMID 21910479, 33491125]; CXCL6 [PMID 21910479, 33491125]; CXCL8 [PMID 8969274, 10919993, 15337792, 19706323, 20302854, 20457211 and 5 more]; CYCS [PMID 20525898, 21910479]; CYP3A4 [PMID 18206979, 22001351]; DKK4 [PMID 21910479, 33491125]; EDN1 [PMID 14623829, 20021702, 21910479]; EIF4E [PMID 9545260, 21910479]; EIF4EBP1 [PMID 9545260, 21910479]; FGF2 [PMID 8849686, 21910479]; FGFR1 [PMID 8849686, 21910479]; FN1 [PMID 15086456, 21910479]; GAPDH [PMID 21827172, 22001351]; GSTA1 [PMID 12147362, 22001351]; GSTA3 [PMID 15454730, 15595823, 22001351].
AKR7A2 changes the state of GSTM1 [PMID 22001351, 22085405]; GSTZ1 [PMID 9396740, 11327815, 12852784, 15173170, 22001351]; HMGB1 [PMID 17513788, 21910479]; HMOX1 [PMID 21552291, 21910479]; HPRT1 [PMID 7508562, 21910479, 22539617]; HRAS [PMID 9345283, 22001351]; HSPA1A [PMID 17513788, 21910479]; ICAM1 [PMID 21910479, 28214884]; IFNG [PMID 17079650, 18214930, 22001351]; IKBKG [PMID 21910479, 30296409]; IL10 [PMID 18214930, 22001351]; IL13 [PMID 17079650, 18214930, 22001351]; IL18 [PMID 18951874, 21910479]; IL1B [PMID 21910479, 29274434]; IL1R1 [PMID 16354686, 21910479]; IL2 [PMID 22001351, 22429591]; IL22 [PMID 21910479, 33491125]; IL4 [PMID 18214930, 22001351]; IL6 [PMID 9378980, 10022265, 17079650, 19457452, 19706323, 21910479 and 6 more]; IL6ST [PMID 21910479, 33491125]; KEAP1 [PMID 21910479, 25742418]; LHB [PMID 21910479, 33491125]; MAP2K7 [PMID 21910479, 28939911]; MAP3K5 [PMID 21910479, 28939911]; MDM2 [PMID 21552291, 21910479].
AKR7A2 changes the state of MIF [PMID 21910479, 33491125]; MMP2 [PMID 11929863, 15147517, 15531749, 17561096, 21910479, 22001351]; MMP9 [PMID 15147517, 15531749, 17015178, 21910479, 22001351]; MTOR [PMID 21910479, 30296409]; MYD88 [PMID 16354686, 21910479]; NFE2L2 [PMID 21910479, 24866057, 29486183]; NFKB1 [PMID 9378980, 9973483, 10022265, 11961005, 17640567, 21910479 and 1 more]; NFKBIA [PMID 21347231, 21910479]; NOS3 [PMID 19105596, 21910479]; NOTCH1 [PMID 21910479, 25108166]; PARP1 [PMID 14505808, 14660655, 15228596, 15876423, 16112521, 18977016 and 19 more]; PIK3C3 [PMID 20525898, 21910479]; PRNP [PMID 19697239, 22001351]; PTK2 [PMID 11181820, 11329530, 12140745, 12177198, 12472888, 12642403 and 61 more]; RELA [PMID 9378980, 9973483, 10022265, 11961005, 17640567, 21910479 and 2 more]; SELE [PMID 21910479, 28214884]; SERPINE1 [PMID 11681624, 21910479]; SIRT1 [PMID 21910479, 22001351, 25512378]; SOD1 [PMID 15096637, 15620721, 21910479, 22001351, 31162603]; SP1 [PMID 19105596, 21910479]; SPP1 [PMID 21910479, 33491125]; SREBF2 [PMID 18032389, 21910479]; TGFB1 [PMID 19268487, 21910479]; TNF [PMID 7539275, 11726202, 17079650, 19926933, 21910479, 22001351 and 3 more]; TNFRSF1A [PMID 15550384, 21910479, 33491125].
AKR7A2 changes the state of TNFSF13B [PMID 21910479, 33491125]; TP53 [PMID 12807757, 15242773, 17136320, 21552291, 21910479, 22001351 and 1 more]; TRAF6 [PMID 16354686, 21910479]; VCAM1 [PMID 21910479, 28214884]; VDAC1 [PMID 20937774, 21910479, 28343033]; VDAC2 [PMID 21910479, 29229420]; VEGFA [PMID 19910455, 21910479]; XBP1 [PMID 21910479, 23885834].
AKR7A2 controls consumption of 1,2-naphthoquinone [PMID 10510318]; 16-Ketoestrone [PMID 10510318]; 2-nitrobenzaldehyde [PMID 10510318]; 7,12-dimethyltetraphene [PMID 21910479]; 9,10-phenanthroquinone [PMID 10510318, 21910479]; benzo[a]pyrene-7,8-dione [PMID 21910479]; chelidonine [PMID 22001351]; doxorubicin [PMID 20837989]; ethanol [PMID 22001351]; isatin [PMID 10510318]; menadione [PMID 21910479]; naphthalenes [PMID 21910479]; succinic semialdehyde [PMID 10510318].
AKR7A2 controls production of dioxygen [PMID 21910479]; glutathione [PMID 22001351]; hydrogen peroxide [PMID 21910479]; reactive oxygen species [PMID 22001351]; superoxide [PMID 21910479].
AKR7A2 has its expression controlled by BRCA1 [PMID 25522274]; PPARA [PMID 19710929].
AKR7A2 is affected by 14-Deoxy-11,12-didehydroandrographolide [PMID 22101062]; 2,4-dibromophenyl 2,4,6-tribromophenyl ether [PMID 31675489]; 2-methylcholine [PMID 21179406]; 3,3',5,5'-tetrabromobisphenol A [PMID 31675489]; 4-hydroxynon-2-enal [PMID 22964423, 30849339]; Aflatoxin B2 alpha [PMID 30157460]; CGP 52608 [PMID 28238834]; FR900359 [PMID 37730182]; acrolein [PMID 32699268]; acrylamide [PMID 32763439]; alpha-pinene [PMID 32699268]; antimycin A [PMID 33512557]; aristolochic acid A [PMID 33212167]; azoxystrobin [PMID 33512557]; bisphenol A [PMID 25181051, 30903817, 31601247]; bisphenol F [PMID 34186270]; cadmium atom [PMID 35301059]; chenodeoxycholic acid [PMID 32152650, 33819548]; cisplatin [PMID 27594783]; cobalt dichloride [PMID 19376846]; copper(II) sulfate [PMID 19549813]; cyclosporin A [PMID 20106945, 25562108, 32152650]; deguelin [PMID 33512557]; deoxycholic acid [PMID 32152650, 33819548]; doxorubicin [PMID 30817976].
AKR7A2 is affected by fenpyroximate [PMID 33512557]; fulvestrant [PMID 31601247]; glycochenodeoxycholic acid [PMID 32152650, 33819548]; glycocholic acid [PMID 32152650, 33819548]; glycodeoxycholic acid [PMID 32152650, 33819548]; hydrogen peroxide [PMID 22964423]; ivermectin [PMID 32959892]; methylglyoxal [PMID 25451587]; ozone [PMID 32699268, 35430440]; paracetamol [PMID 25704631, 33387578]; perfluorooctanoic acid [PMID 26879310]; phenobarbital [PMID 19159669]; picoxystrobin [PMID 33512557]; pirinixic acid [PMID 19710929]; piroxicam [PMID 21858171]; pyrimidifen [PMID 33512557]; rotenone [PMID 33512557]; tartrazine [PMID 33819548]; tebufenpyrad [PMID 33512557]; umbelliferone [PMID 22964423, 28263721, 30849339]; volatile organic compound [PMID 32699268].
AKR7A2 is in a complex with RORA.